alpha-L-rhamnosyl-(1->4)-beta-D-glucuronate lyase
KEGG ortholog K26349
Symbol: FORHAM
EC: 4.2.2.28

Reactions catalysed
alpha-L-Rhamnosyl-(1->4)-D-glucuronate <=> L-Rhamnose + 4-Deoxy-L-threo-hex-4-enopyranuronate (R13297)

Functional classification
KEGG Orthology (KO) > Not Included in Pathway or Brite > Unclassified: metabolism > Enzymes with EC numbers
Enzymes > 4. Lyases > 4.2  Carbon-oxygen lyases > 4.2.2  Acting on polysaccharides > 4.2.2.28  alpha-L-rhamnosyl-(1->4)-D-glucuronate lyase

References
Kondo T et al. Structural and functional analysis of gum arabic l-rhamnose-alpha-1,4-d-glucuronate lyase establishes a novel polysaccharide lyase family. J Biol Chem 297:101001 (2021) PMID:34303708
